MNXR143449: Major Facilitator(MFS)

Reaction: 2-hydroxybutanoate (MNXM1363880) [side 1] + formate (MNXM39) [side 2] = 2-hydroxybutanoate (MNXM1363880) [side 2] + formate (MNXM39) [side 1]
Mass and charge balanced. Transport between compartments.
Compounds:
- 2-hydroxybutanoate (MNXM1363880; chebi:64552), C4H7O3, charge -1, SMILES CCC(O)C(=O)[O-]
- formate (MNXM39; chebi:15740), CHO2, charge -1, SMILES [H]C(=O)[O-]
EC numbers: 2.A.1.13.1

The same reaction in each source database:
- BiGG r2088 (Major Facilitator(MFS)): Formate [cytosol] + 2 Hydroxybutyrate C4H7O3 [extracellular] = Formate [extracellular] + 2 Hydroxybutyrate C4H7O3 [cytosol]
